Organism: Homo sapiens

Regulation collected from pathway and interaction resources:
BTG1 (Protein BTG1) activates [this gene product] [HPRD, Lit-BM-17, SIGNOR; PMID 10617598]
BTG2 (Protein BTG2) activates [this gene product] [HPRD, Lit-BM-17, SIGNOR, Wang; PMID 10617598]
E2F1 (Transcription factor E2F1) induces transcription of [this gene product] [DoRothEA-A, ORegAnno, RegNetwork, TRED, DoRothEA confidence A; PMID 25136922]
hsa-miR-196a-3p targets the mRNA of [this gene product] [ncRDeathDB; PMID 17148583]
hsa-miR-196a-5p targets the mRNA of [this gene product] [ncRDeathDB; PMID 17148583]
Binding partners, no direction known: KRTAP4-12 [HPRD, SPIKE; PMID 16189514, 16713569]; LZTS2 [HuRI, IntAct; PMID 21516116, 32296183]; MDFI [HPRD, HuRI, IntAct, SPIKE; PMID 16189514, 19060904, 32296183, 16713569]; MID2 [HuRI, IntAct; PMID 25416956, 32296183]; PNMA1 [HuRI, IntAct; PMID 25416956, 32296183]; RBPMS [HPRD, SPIKE; PMID 16189514, 16713569]; SAT1 [HPRD, IntAct, SPIKE; PMID 16189514, 19060904, 25416956]

Intercellular roles and location: intracellular

Target: HOXB9
Identifier: P17482
Protein name: Homeobox protein Hox-B9